MNXR171271: reaction in the MetaNetX namespace

Reaction: holo-[(hydroxy)phthioceranic acid synthase] + octadecanoyl-AMP = octadecanoyl-[(hydroxy)phthioceranic acid synthase] + AMP
Not balanced or not checked.
Compounds:
- holo-[(hydroxy)phthioceranic acid synthase] (MNXM1091059; rheaG:15305)
- octadecanoyl-AMP (MNXM169132; chebi:142984), C28H47N5O8P, charge -1, SMILES CCCCCCCCCCCCCCCCCC(=O)OP(=O)([O-])OC[C@H]1O[C@@H](N2C=NC3=C2N=CN=C3N)[C@H](O)[C@@H]1O
- octadecanoyl-[(hydroxy)phthioceranic acid synthase] (MNXM1091060; rheaG:15306)
- AMP (MNXM728294; chebi:456215), C10H12N5O7P, charge -2, SMILES NC1=NC=NC2=C1N=CN2[C@@H]1O[C@H](COP(=O)([O-])[O-])[C@@H](O)[C@H]1O

The same reaction in each source database:
- Rhea 59212: octadecanoyl-AMP + holo-[(hydroxy)phthioceranic acid synthase] = octadecanoyl-[(hydroxy)phthioceranic acid synthase] + AMP + H(+)
